One subsystem of iEC1364_W, a genome-scale metabolic model of Escherichia coli W: 9 reactions and 8 genes.
The model file names no subsystems; reactions are grouped by the subsystem or pathway that their identifiers have in BiGG, VMH, KEGG or MetaCyc, so a group may be only a fragment of its pathway.

- Aminoacetone + H2O + O2 -> Hydrogen peroxide + Methylglyoxal + Ammonium in the cytosol. Aminoacetone:oxygen oxidoreductase(deaminating)(flavin-containing) (EC 1.4.3.4, 1.4.3.21, 1.4.3.6), no gene assigned.
- H+ + Methylglyoxal + NADPH -> Acetol cytosol + NADP+ in the cytosol. Aldose reductase (methylglyoxal) (EC 1.1.1.-), encoded by dkgA or dkgB or yeaE or yghZ.
- Reduced glutathione + Methylglyoxal -> (R)-S-Lactoylglutathione in the cytosol. Lactoylglutathione lyase (EC 4.4.1.5), encoded by gloA.
- H2O + (R)-S-Lactoylglutathione -> Reduced glutathione + H+ + D-Lactate in the cytosol. Hydroxyacylglutathione hydrolase (EC 3.1.2.6), encoded by gloB.
- H+ + Methylglyoxal + NADH -> D-Lactaldehyde + NAD+ in the cytosol. D-Lactaldehyde:NAD+ 1-oxidoreductase (EC 1.1.1.79, 1.1.1.78), encoded by gldA.
- H+ + D-Lactaldehyde + NADH <-> (R)-Propane-1,2-diol + NAD+ in the cytosol. Lacaldehyde reductase (R-propane-1,2-diol forming) (EC 1.1.1.77), no gene assigned.
- H+ + Methylglyoxal + NADPH -> L-Lactaldehyde + NADP+ in the cytosol. L-Lactaldehyde:NADP+ 1-oxidoreductase (EC 1.1.1.283, 1.2.1.49), no gene assigned.
- H2O + Methylglyoxal -> H+ + D-Lactate in the cytosol. Glyoxalase III (EC 4.2.1.130), no gene assigned.
- Dihydroxyacetone phosphate -> Methylglyoxal + Phosphate in the cytosol. Methylglyoxal synthase (EC 4.2.3.3), encoded by mgsA.

Genes: dkgA, dkgB, yeaE, yghZ, gloA, gldA, gloB, mgsA

Subsystem: Methylglyoxal Metabolism